a beta-D-Gal-(1->4)-beta-D-Glc-(1<->1)-Cer(d18:1(4E)) + UDP-N-acetyl-alpha-D-galactosamine = a ganglioside GA2 (d18:1(4E)) + UDP + H(+)
Rhea reaction RHEA:47564

Left side:
- a beta-D-Gal-(1->4)-beta-D-Glc-(1<->1)-Cer(d18:1(4E)) [β-D-galactosyl-(1→4)-β-D-glucosyl-(1↔1)-N-acylsphingosine]: CHEBI:17950; formula C31H56NO13R, charge 0; SMILES *C(=O)N[C@@H](CO[C@@H]1O[C@H](CO)[C@@H](O[C@@H]2O[C@H](CO)[C@H](O)[C@H](O)[C@H]2O)[C@H](O)[C@H]1O)[C@H](O)/C=C/CCCCCCCCCCCCC
- UDP-N-acetyl-alpha-D-galactosamine [UDP-N-acetyl-α-D-galactosamine(2−)]: CHEBI:67138; formula C17H25N3O17P2, charge -2; SMILES CC(=O)N[C@H]1[C@@H](OP(=O)([O-])OP(=O)([O-])OC[C@H]2O[C@@H](n3ccc(=O)[nH]c3=O)[C@H](O)[C@@H]2O)O[C@H](CO)[C@H](O)[C@@H]1O
Right side:
- a ganglioside GA2 (d18:1(4E)) [N-acetyl-β-D-galactosaminyl-(1→4)-β-D-galactosyl-(1→4)-β-D-glucosylceramide]: CHEBI:27731; formula C39H69N2O18R, charge 0; SMILES *C(=O)N[C@@H](CO[C@@H]1O[C@H](CO)[C@@H](O[C@@H]2O[C@H](CO)[C@H](O[C@@H]3O[C@H](CO)[C@H](O)[C@H](O)[C@H]3NC(C)=O)[C@H](O)[C@H]2O)[C@H](O)[C@H]1O)[C@H](O)/C=C/CCCCCCCCCCCCC
- UDP [UDP(3−)]: CHEBI:58223; formula C9H11N2O12P2, charge -3; SMILES O=c1ccn([C@@H]2O[C@H](COP(=O)([O-])OP(=O)([O-])[O-])[C@@H](O)[C@H]2O)c(=O)[nH]1
- H(+) [hydron]: CHEBI:15378; formula H, charge 1; SMILES [H+]
Reaction SMILES (left to right): *C(=O)N[C@@H](CO[C@@H]1O[C@H](CO)[C@@H](O[C@@H]2O[C@H](CO)[C@H](O)[C@H](O)[C@H]2O)[C@H](O)[C@H]1O)[C@H](O)/C=C/CCCCCCCCCCCCC.CC(=O)N[C@H]1[C@@H](OP(=O)([O-])OP(=O)([O-])OC[C@H]2O[C@@H](N3C=CC(=O)NC3=O)[C@H](O)[C@@H]2O)O[C@H](CO)[C@H](O)[C@@H]1O>>*C(=O)N[C@@H](CO[C@@H]1O[C@H](CO)[C@@H](O[C@@H]2O[C@H](CO)[C@H](O[C@@H]3O[C@H](CO)[C@H](O)[C@H](O)[C@H]3NC(C)=O)[C@H](O)[C@H]2O)[C@H](O)[C@H]1O)[C@H](O)/C=C/CCCCCCCCCCCCC.O=C1C=CN([C@@H]2O[C@H](COP(=O)([O-])OP(=O)([O-])[O-])[C@@H](O)[C@H]2O)C(=O)N1.[H+]
Status: approved, chemically balanced.
Cross-references: MetaCyc RXN-18271
Specific form of: a beta-D-galactosyl-(1->4)-beta-D-glucosyl-(1<->1)-ceramide + UDP-N-acetyl-alpha-D-galactosamine = a ganglioside GA2 + UDP + H(+) (RHEA:62516)

Enzymes curated in Swiss-Prot (3 proteins, 3 organisms):
- Rattus norvegicus (Rat): B4galnt1, Beta-1,4 N-acetylgalactosaminyltransferase 1 (Q10468; physiological direction left-to-right; experimental; PMID:3140234)
- Homo sapiens (Human): B4GALNT1, Beta-1,4 N-acetylgalactosaminyltransferase 1 (Q00973; physiological direction left-to-right; curator inference; PMID:7890749)
- Mus musculus (Mouse): B4galnt1, Beta-1,4 N-acetylgalactosaminyltransferase 1 (Q09200; physiological direction left-to-right; by similarity)

Literature: PMID:3140234
